Organism: Homo sapiens
EC: 1.2.1.31, 1.2.1.3, 1.2.1.8
Location: Isoform 2:Cytoplasm; cytosol
General function: Involved in oxidoreductase activity
Specific function: Multifunctional enzyme mediating important protective effects. Metabolizes betaine aldehyde to betaine, an important cellular osmolyte and methyl donor. Protects cells from oxidative stress by metabolizing a number of lipid peroxidation-derived aldehydes. Involved in lysine catabolism.
Domains: Aldedh (PF00171)

## Reactions
Allysine + NAD(P)(+) + Water = Aminoadipic acid + NAD(P)H (experimental data)
An aldehyde + NAD+Water = a carboxylate + NADH (experimental data)
Aldehyde + NAD+Water = Fatty acid + NADH+Hydrogen Ion (experimental data; R00631)
reaction R00710 (experimental data)
reaction R00904 (experimental data)
reaction R01752 (experimental data)
reaction R01986 (experimental data)
reaction R02549 (experimental data)
reaction R02565 (experimental data)
reaction R02566 (experimental data)
reaction R02678 (experimental data)
reaction R02940 (experimental data)
reaction R02957 (experimental data)
reaction R03098 (experimental data)
reaction R03102 (experimental data)
reaction R03103 (experimental data)
reaction R03283 (experimental data)
reaction R03869 (experimental data)
reaction R04065 (experimental data)
alpha-Aminoadipoyl-S-acyl enzyme + NADPH+Hydrogen Ion = Allysine + Holo-Lys2 + NADP (experimental data; R04390)
reaction R04506 (experimental data)
L-2-Aminoadipate adenylate + Holo-Lys2 = alpha-Aminoadipoyl-S-acyl enzyme + Adenosine monophosphate (experimental data; R04863)
reaction R04903 (experimental data)
reaction R05050 (experimental data)

## Pathways
2-aminoadipic 2-oxoadipic aciduria (SMP00719); Arginine and proline metabolism (map00330); Ascorbate and aldarate metabolism (map00053); beta-Alanine metabolism (map00410); betaine biosynthesis via choline pathway; fatty acid metabolism; Glutaric Aciduria Type I (SMP00186); Glycerolipid metabolism (map00561); Glycine, serine and threonine metabolism (map00260); Glycine, serine and threonine metabolism (map00260); Glycolysis / Gluconeogenesis (map00010); Histidine metabolism (map00340); Hyperlysinemia I, Familial (SMP00527); Hyperlysinemia II or Saccharopinuria (SMP00528); Lysine biosynthesis (map00300); Lysine degradation (map00310); Lysine degradation (map00310); Propanoate metabolism (map00640); Pyridoxine dependency with seizures (SMP00571); Pyruvate metabolism (map00620); Saccharopinuria/Hyperlysinemia II (SMP00239); Sarcosine Oncometabolite Pathway (SMP02313); Tryptophan metabolism (map00380); Valine, leucine and isoleucine degradation (map00280)

## Associated metabolites
NAD; Acetic acid; beta-Alanine; gamma-Aminobutyric acid; Glyceric acid; Indoleacetic acid; Methylmalonic acid; NADP; NADPH; 5-Hydroxyindoleacetic acid; Acetaldehyde; 4-Aminobutyraldehyde; 4-Trimethylammoniobutanoic acid; Indoleacetaldehyde; 4-Trimethylammoniobutanal; NADH; Imidazoleacetic acid; Water; (S)-Methylmalonic acid semialdehyde; Perillyl aldehyde; 4-Acetamidobutanoic acid; Imidazole-4-acetaldehyde; 5-Hydroxyindoleacetaldehyde; N4-Acetylaminobutanal; Perillic acid; D-Glucurono-6,3-lactone; 2-Propyn-1-al; Propynoic acid; 3-Butyn-1-al; 3a,7a-Dihydroxy-5b-cholestan-26-al; Pyridoxine; Allysine; Aminoadipic acid; Betaine aldehyde; Betaine; Hydrogen Ion; 3-Aminopropionaldehyde; Glyceraldehyde; Glucaric acid; Adenosine triphosphate; L-2-Aminoadipate adenylate; Pyrophosphate; Adenosine monophosphate

## Gene Ontology
Biological process: cellular aldehyde metabolic process; glycine betaine biosynthetic process from choline; sensory perception of sound; lysine catabolic process; cellular nitrogen compound metabolic process
Cellular component: mitochondrial matrix; cytosol; nucleus
Function: oxidoreductase activity; catalytic activity
Molecular function: L-aminoadipate-semialdehyde dehydrogenase activity; betaine-aldehyde dehydrogenase activity; aldehyde dehydrogenase (NAD) activity
Process: oxidation reduction; metabolic process

## References
PMID 14702039, PMID 15489334, PMID 15372022, PMID 8088832, PMID 9417906, PMID 20207735, PMID 16491085

Protein: Alpha-aminoadipic semialdehyde dehydrogenase (gene ALDH7A1, UniProt P49419, HMDBP00293, locus 5q31); also called Aldehyde dehydrogenase family 7 member A1, Alpha-AASA dehydrogenase, Antiquitin-1, Betaine aldehyde dehydrogenase, Delta1-piperideine-6-carboxylate dehydrogenase, P6c dehydrogenase